Molecular pathways leading to CRC
BRAF mutant colorectal cancer as a distinct subset of colorectal cancer: clinical characteristics, clinical behavior, and response to targeted therapies. Callisia N. Clarke, et al. J Gastrointest Oncol. 2015 Dec;6(6):660-667. PMC4671844, F1

Molecular pathways leading to CRC. The classic pathway accounts for 30-70% of CRCs and results in the progression from adenoma to carcinoma. Germline mismatch repair mutations lead to Lynch Syndrome, which accounts for approximately one quarter of all MSI CRCs. These inherited mutations lead to carcinoma when a second hit occurs to result in loss of the wild-type copy. The Serrated/Methylated pathway occurs due to the epigenetic inactivation of MLH1 by hypermethylation resulting in a sporadic MSI phenotype. CRC, colorectal cancer; MSI, microsatellite instability.

Possible Homo sapiens genes, matched automatically to the figure's text: MLH1, BRAF, MSH2, MSH6, PMS2, KRAS, APC
